EC 2.1.1.383: L-carnitine--corrinoid protein Co-methyltransferase

Reaction catalysed:
- Co(I)-[quaternary-amine-specific corrinoid protein] + (R)-carnitine + H(+) = (3R)-4-(dimethylamino)-3-hydroxybutanoate + methyl-Co(III)-[quaternary-amine-specific corrinoid protein]
Comments:
- The enzyme, characterized from the bacterium Eubacterium limosum, is a component of a system that transfers a methyl group from L-carnitine to tetrahydrofolate, as part of an L-carnitine degradation pathway.
- The resulting 5-methyltetrahydrofolate is processed to acetyl-CoA via the Wood--Ljungdahl pathway.
Class: Transferases (EC 2.-.-.-) > Transferring one-carbon groups (EC 2.1.-.-) > Methyltransferases (EC 2.1.1.-)
Rhea reactions: Co(I)-[quaternary-amine-specific corrinoid protein] + (R)-carnitine + H(+) = (3R)-4-(dimethylamino)-3-hydroxybutanoate + methyl-Co(III)-[quaternary-amine-specific corrinoid protein] (RHEA:69384)

Swiss-Prot proteins (1 in 1 organisms):
- Eubacterium limosum: mtcB (P0DX06)
